Pathway figure: a) Possible downstream regulatory pathway of SNF1 knockout
Paper: TF-centered downstream gene set enrichment analysis: Inference of causal regulators by integrating TF-DNA interactions and protein post-translational modifications information. Qi Liu, et al. BMC Bioinformatics. 2010;11(Suppl 11):S5-S5. PMC3024863, F4
Text mining of the figure suggests these Homo sapiens genes: HSF1, GPT2

Caption: a) Possible downstream regulatory pathway of SNF1 knockout. b) Possible downstream regulatory pathway of SNF1 in MAS1 mutant experiment. note: TFs and genes with red fonts denote they are differentially expressed.
